Organism: Homo sapiens

Complexes listed under this subunit:
[this subunit] x2, MYOM1 x2 [PDB; PDB:5fm5]

Subunit: OBSL1